Signed pathway graph from Reactome. Organism: Homo sapiens.

- Nuclear Pore Complex (NPC) activates or gives rise to (+) Mature intronless derived mRNA:TAP:Aly/Ref complex
- THOC4 is released or formed from Nuclear Pore Complex (NPC), Mature intronless derived mRNA:TAP:Aly/Ref complex, EIF4E
- NXF1 is released or formed from Mature intronless derived mRNA:TAP:Aly/Ref complex, EIF4E
- CPSF is a complex of Nuclear Pore Complex (NPC), THOC4, NXF1, Mature intronless derived mRNA complex
- Nucleoplasmic mature intronless derived mRNA:TAP:Aly/Ref complex is a complex of THOC4, NXF1, Mature intronless derived mRNA complex
- Nucleoplasmic mature intronless derived mRNA:TAP:Aly/Ref complex activates or gives rise to (+) Mature intronless derived mRNA:TAP:Aly/Ref complex
- Cap Binding Complex (CBC) is a complex of THOC4, NXF1, Mature intronless derived mRNA complex
- Mature Intronless Transcript Derived mRNA:eIF4E Complex is a complex of Mature intronless derived mRNA:TAP:Aly/Ref complex, EIF4E

Genes (3): ALYREF, EIF4E, NXF1

Pathway: Transport of Mature mRNA Derived from an Intronless Transcript